One subsystem of iZ_1308, a genome-scale metabolic model of Escherichia coli O157:H7 str. EDL933: 140 reactions and 77 genes.

- 2',3'-Cyclic UMP + H2O → 3 UMP + H+ in the periplasm. 2',3'-cyclic-nucleotide phosphodiesterase (UMP) (periplasm) (EC 3.1.4.16), encoded by cpdB [Z5824].
- 3 UMP + H2O → Phosphate + Uridine in the periplasm. 3'-nucleotidase (UMP) (periplasm) (EC 3.1.3.6), encoded by cpdB [Z5824].
- 2',3'-Cyclic CMP + H2O → 3 CMP + H+ in the periplasm. 2',3'-cyclic-nucleotide phosphodiesterase (CMP) (periplasm) (EC 3.1.4.16), encoded by cpdB [Z5824].
- 3 CMP + H2O → Cytidine + Phosphate in the periplasm. 3'-nucleotidase (CMP) (periplasm) (EC 3.1.3.6), encoded by cpdB [Z5824].
- 2',3'-Cyclic AMP + H2O → 3 AMP + H+ in the periplasm. 2',3'-cyclic-nucleotide phosphodiesterase (AMP) (periplasm) (EC 3.1.4.16), encoded by cpdB [Z5824].
- 3 AMP + H2O → Adenosine + Phosphate in the periplasm. 3'-nucleotidase (AMP) (periplasm) (EC 3.1.3.6), encoded by cpdB [Z5824].
- 2',3'-Cyclic GMP + H2O → Guanosine 3 phosphate + H+ in the periplasm. 2',3'-cyclic-nucleotide phosphodiesterase (GMP) (periplasm) (EC 3.1.4.16), encoded by cpdB [Z5824].
- Guanosine 3 phosphate + H2O → Guanosine + Phosphate in the periplasm. 3'-nucleotidase (GMP) (periplasm) (EC 3.1.3.6), encoded by cpdB [Z5824].
- ADPribose + H2O → AMP + 2 H+ + Alpha-D-Ribose 5-phosphate in the cytosol. ADPribose diphosphatase (EC 3.6.1.13), encoded by yrfE [Z4751] or yqiE [Z4391].
- AMP + ATP ⇌ 2 ADP in the cytosol. Adenylate kinase (EC 2.7.4.3), encoded by adk [Z0591].
- AMP + GTP ⇌ ADP + GDP in the cytosol. Adentylate kinase (GTP) (EC 2.7.4.10, 2.7.4.4), encoded by adk [Z0591].
- ATP → CAMP + Diphosphate in the cytosol. Adenylate cyclase (EC 4.6.1.1), encoded by cyaA [Z5322].
- CAMP + H2O → AMP + H+ in the cytosol. 3',5'-cyclic-nucleotide phosphodiesterase (EC 3.1.4.53, 3.1.4.17), encoded by Z2221m.
- ATP + H2O + H+ → ITP + Ammonium in the cytosol. ATP amine hydrolysis (spontaneous) (EC 3.5.4.17, 3.5.4.18), spontaneous (no gene).
- AMP + ITP ⇌ ADP + IDP in the cytosol. Adentylate kinase (ITP), encoded by adk [Z0591].
- H2O + ITP → H+ + IDP + Phosphate in the cytosol. Nucleoside-triphosphatase (ITP) (EC 3.6.1.5), encoded by yjeQ [Z5767] or yjjX [Z5996].
- H2O + ITP → H+ + IMP + Diphosphate in the cytosol. Nucleoside triphosphate pyrophosphorylase (itp) (EC 3.6.1.8, 3.6.1.-, 3.6.1.9), encoded by yggV [Z4299].
- H2O + IMP → Inosine + Phosphate in the cytosol. 5'-nucleotidase (IMP) (EC 3.1.3.5, 3.1.3.99), encoded by surE [Z4052].
- H2O + Inosine → Hypoxanthine + D-Ribose in the cytosol. Inosine hydrolase (EC 3.2.2.8, 3.2.2.2, 3.2.2.1), encoded by yaaF [Z0035].
- Hypoxanthine + 5-Phospho-alpha-D-ribose 1-diphosphate → IMP + Diphosphate in the cytosol. Hypoxanthine phosphoribosyltransferase (Hypoxanthine) (EC 2.4.2.8), encoded by gpt [Z0299] or hpt [Z0136].
- H2O + Hypoxanthine + Nicotinamide adenine dinucleotide → H+ + Nicotinamide adenine dinucleotide - reduced + Xanthine in the cytosol. Hypoxanthine dehydrogenase (EC 1.17.1.4), encoded by Z4205 and ygeT [Z4206] and Z4207.
- H2O + Nicotinamide adenine dinucleotide + Xanthine → H+ + Nicotinamide adenine dinucleotide - reduced + Urate in the cytosol. Xanthine dehydrogenase (EC 1.17.1.4), encoded by Z4205 and ygeT [Z4206] and Z4207.
- 5-Phospho-alpha-D-ribose 1-diphosphate + Xanthine → Diphosphate + Xanthosine 5'-phosphate in the cytosol. Xanthine phosphoribosyltransferase (EC 2.4.2.8, 2.4.2.22), encoded by gpt [Z0299].
- H2O + Xanthosine 5'-phosphate → Phosphate + Xanthosine in the cytosol. 5'-nucleotidase (XMP) (EC 3.1.3.5), encoded by surE [Z4052].
- H2O + Xanthosine → D-Ribose + Xanthine in the cytosol. Xanthosine hydrolase (EC 3.2.2.1), encoded by yaaF [Z0035].
- Phosphate + Xanthosine ⇌ Alpha-D-Ribose 1-phosphate + Xanthine in the cytosol. Purine-nucleoside phosphorylase (Xanthosine) (EC 2.4.2.1, 2.4.2.-), encoded by xapA.
- Adenosine + Phosphate ⇌ Adenine + Alpha-D-Ribose 1-phosphate in the cytosol. Purine-nucleoside phosphorylase (Adenosine) (EC 2.4.2.1), encoded by deoD [Z5986].
- Adenine + 5-Phospho-alpha-D-ribose 1-diphosphate → AMP + Diphosphate in the cytosol. Adenine phosphoribosyltransferase (EC 2.4.2.8, 2.4.2.7), encoded by apt [Z0586].
- Adenine + H2O + H+ → Hypoxanthine + Ammonium in the cytosol. Adenine deaminase (EC 3.5.4.2), encoded by yicP [Z5155].
- Inosine + Phosphate ⇌ Hypoxanthine + Alpha-D-Ribose 1-phosphate in the cytosol. Purine-nucleoside phosphorylase (Inosine) (EC 2.4.2.15, 2.4.2.1), encoded by deoD [Z5986].
- Deoxyinosine + Phosphate ⇌ 2-Deoxy-D-ribose 1-phosphate + Hypoxanthine in the cytosol. Purine-nucleoside phosphorylase (Deoxyinosine) (EC 2.4.2.1, 2.4.2.4), encoded by deoD [Z5986].
- Deoxyuridine + Phosphate ⇌ 2-Deoxy-D-ribose 1-phosphate + Uracil in the cytosol. Deoxyuridine phosphorylase (EC 2.4.2.3, 2.4.2.1, 2.4.2.4, 2.4.2.2), encoded by deoA [Z5984] or deoD [Z5986].
- Deoxyadenosine + Phosphate ⇌ 2-Deoxy-D-ribose 1-phosphate + Adenine in the cytosol. Purine-nucleoside phosphorylase (Deoxyadenosine) (EC 2.4.2.1), encoded by deoD [Z5986].
- Deoxyguanosine + Phosphate ⇌ 2-Deoxy-D-ribose 1-phosphate + Guanine in the cytosol. Purine-nucleoside phosphorylase (Deoxyguanosine) (EC 2.4.2.1, 2.4.2.4), encoded by deoD [Z5986].
- Phosphate + Thymidine ⇌ 2-Deoxy-D-ribose 1-phosphate + Thymine in the cytosol. Thymidine phosphorylase (EC 2.4.2.4, 2.4.2.2), encoded by deoA [Z5984].
- Guanine + H2O + H+ → Ammonium + Xanthine in the cytosol. Guanine deaminase (EC 3.5.4.3), encoded by ygfP [Z4222].
- Guanine + 5-Phospho-alpha-D-ribose 1-diphosphate → GMP + Diphosphate in the cytosol. Guanine phosphoribosyltransferase (EC 2.4.2.8, 2.4.2.7, 2.4.2.22), encoded by gpt [Z0299] or hpt [Z0136].
- ATP + GMP ⇌ ADP + GDP in the cytosol. Guanylate kinase (GMP:ATP) (EC 2.7.4.8), encoded by gmk [Z5074].
- GMP + H2O → Guanosine + Phosphate in the cytosol. 5'-nucleotidase (GMP) (EC 3.1.3.5), encoded by surE [Z4052].
- ATP + Guanosine → ADP + GMP + H+ in the cytosol. Guanosine kinase (EC 2.7.1.73), encoded by gsk [Z0596].
- Guanosine + Phosphate ⇌ Guanine + Alpha-D-Ribose 1-phosphate in the cytosol. Purine-nucleoside phosphorylase (Guanosine) (EC 2.4.2.15, 2.4.2.1), encoded by deoD [Z5986].
- Phosphate + Uridine ⇌ Alpha-D-Ribose 1-phosphate + Uracil in the cytosol. Pyrimidine-nucleoside phosphorylase (uracil) (EC 2.4.2.3, 2.4.2.2), encoded by udp [Z5353].
- 5,6-dihydrouracil + Nicotinamide adenine dinucleotide ⇌ H+ + Nicotinamide adenine dinucleotide - reduced + Uracil in the cytosol. Dihydrouracil dehydrogenase (NAD) (EC 1.3.1.1), encoded by yeiA [Z3402] and Z3401.
- H+ + Nicotinamide adenine dinucleotide - reduced + O2 + Uracil → Nicotinamide adenine dinucleotide + Ureidoacrylate peracid in the cytosol. Pyrimidine oxygenase, encoded by Z1511 and Z1506.
- H2O + Ureidoacrylate peracid → Carbamate + H+ + Peroxyaminoacrylate in the cytosol. Peroxyureidoacrylate hydrolase (EC 3.5.1.110), encoded by Z1510.
- Carbamate + 2 H+ → CO2 + Ammonium in the cytosol. Carbamate deaminase (EC 4.2.1.104, 3.5.1.110), spontaneous (no gene).
- Nicotinamide adenine dinucleotide - reduced + Peroxyaminoacrylate → 3-Aminoacrylate + H2O + Nicotinamide adenine dinucleotide in the cytosol. Peroxyaminoacrylate reductase, encoded by Z1509.
- 3-Aminoacrylate + H2O + H+ → Malonate semialdehyde + Ammonium in the cytosol. 3-aminoacrylate hydrolase (EC 3.5.1.-), encoded by Z1508.
- H+ + Malonate semialdehyde + Nicotinamide adenine dinucleotide phosphate - reduced → 3-Hydroxypropanoate + Nicotinamide adenine dinucleotide phosphate in the cytosol. Malonic semialdehyde reductase (EC 1.1.1.298, 1.1.1.-), encoded by Z1507 or ydfG [Z2158].
- 5-Phospho-alpha-D-ribose 1-diphosphate + Uracil → Diphosphate + UMP in the cytosol. Uracil phosphoribosyltransferase (EC 2.4.2.9), encoded by upp [Z3761].
- H2O + UMP → Phosphate + Uridine in the cytosol. 5'-nucleotidase (UMP) (EC 3.1.3.5), encoded by surE [Z4052] or yjjG [Z5975].
- GTP + Uridine → GDP + H+ + UMP in the cytosol. Uridine kinase (GTP:Uridine) (EC 2.7.1.48), encoded by udk [Z3234].
- ATP + UMP ⇌ ADP + UDP in the cytosol. UMP kinase (EC 2.7.4.4, 2.7.4.22, 2.7.4.14), encoded by cmk [Z1256] or pyrH [Z0182].
- ATP + Inosine → ADP + H+ + IMP in the cytosol. Insosine kinase (EC 2.7.1.73), encoded by gsk [Z0596].
- CMP + H2O → Cytosine + Alpha-D-Ribose 5-phosphate in the cytosol. CMP nucleosidase (EC 3.2.2.10), no gene assigned.
- Cytosine + H2O + H+ → Ammonium + Uracil in the cytosol. Cytosine deaminase (EC 3.5.4.1), encoded by codA [Z0433].
- AMP + H2O → Adenine + Alpha-D-Ribose 5-phosphate in the cytosol. AMP nucleosidase (EC 3.2.2.4), encoded by amn [Z3139].
- 2 ATP + H+ → P1,P4-Bis(5'-adenosyl) tetraphosphate + Diphosphate in the cytosol. Ap4A synthetase (EC 2.7.7), encoded by lysS [Z4228].
- P1,P4-Bis(5'-adenosyl) tetraphosphate + H2O → 2 ADP + 2 H+ in the cytosol. Ap4A hydrolase (EC 3.6.1.41), encoded by apaH [Z0058].
- ATP + CMP ⇌ ADP + CDP in the cytosol. Cytidylate kinase (CMP) (EC 2.7.4.25, 2.7.4.14), encoded by cmk [Z1256].
- ATP + CDP ⇌ ADP + CTP in the cytosol. Nucleoside-diphosphate kinase (ATP:CDP) (EC 2.7.4.6), encoded by ndk [Z3781] or adk [Z0591].
- CTP + H2O → CDP + H+ + Phosphate in the cytosol. Nucleoside-triphosphatase (CTP) (EC 3.6.1.5, 3.6.1.15), encoded by yjeQ [Z5767].
- CDP + Reduced thioredoxin → DCDP + H2O + Oxidized thioredoxin in the cytosol. Ribonucleoside-diphosphate reductase (CDP) (EC 1.17.4.1), encoded by ((nrdA [Z3489] and nrdB [Z3491]) and trxA [Z5291]) or ((nrdA [Z3489] and nrdB [Z3491]) and trxC [Z3867]).
- ATP + DCMP ⇌ ADP + DCDP in the cytosol. Cytidylate kinase (dCMP) (EC 2.7.4.13, 2.7.4.14, 2.7.4.25), encoded by cmk [Z1256].
- ATP + DCDP ⇌ ADP + DCTP in the cytosol. Nucleoside-diphosphate kinase (ATP:dCDP) (EC 2.7.4.6), encoded by adk [Z0591] or ndk [Z3781].
- DCTP + H2O + H+ → DUTP + Ammonium in the cytosol. DCTP deaminase (EC 3.5.4.13), encoded by dcd [Z3233].
- DUTP + H2O → DUMP + H+ + Diphosphate in the cytosol. DUTP diphosphatase (EC 3.6.1.-, 3.6.1.23, 3.6.1.9), encoded by dut [Z5064] or yfaO [Z3509].
- DUMP + H2O → Deoxyuridine + Phosphate in the cytosol. 5'-nucleotidase (dUMP) (EC 3.1.3.5, 3.1.3.89), encoded by Z3552 or surE [Z4052] or yjjG [Z5975].
- ATP + Deoxyuridine → ADP + DUMP + H+ in the cytosol. Deoxyuridine kinase (ATP:Deoxyuridine) (EC 2.7.1.145, 2.7.1.21), encoded by tdk [Z2015].
- DUMP + 5,10-Methylenetetrahydrofolate → 7,8-Dihydrofolate + DTMP in the cytosol. Thymidylate synthase (EC 2.1.1.45), encoded by thyA [Z4144].
- ATP + DTMP ⇌ ADP + DTDP in the cytosol. DTMP kinase (EC 2.7.4.13, 2.7.4.12, 2.7.4.9), encoded by tmk [Z1737].
- ATP + DTDP ⇌ ADP + DTTP in the cytosol. Nucleoside-diphosphate kinase (ATP:dTDP) (EC 2.7.4.6), encoded by adk [Z0591] or ndk [Z3781].
- DTTP + H2O → DTMP + H+ + Diphosphate in the cytosol. Nucleoside triphosphate pyrophosphorylase (dttp) (EC 3.6.1.19, 3.6.1.9), encoded by mazG [Z4096] or yfaO [Z3509].
- DTMP + H2O → Phosphate + Thymidine in the cytosol. 5'-nucleotidase (dTMP) (EC 3.1.3.35, 3.1.3.89, 3.1.3.5), encoded by Z3552 or surE [Z4052] or yjjG [Z5975].
- ATP + Thymidine → ADP + DTMP + H+ in the cytosol. Thymidine kinase (ATP:thymidine) (EC 2.7.1.145, 2.7.1.21), encoded by tdk [Z2015].
- ATP + DUMP ⇌ ADP + DUDP in the cytosol. Uridylate kinase (dUMP) (EC 2.7.4.13, 2.7.4.4, 2.7.4.9), encoded by pyrH [Z0182].
- ATP + DUDP ⇌ ADP + DUTP in the cytosol. Nucleoside-diphosphate kinase (ATP:dUDP) (EC 2.7.4.6), encoded by ndk [Z3781] or adk [Z0591].
- DCTP + H2O → DCMP + H+ + Diphosphate in the cytosol. Nucleoside triphosphate pyrophosphorylase (dctp) (EC 3.6.1.9, 3.6.1.12, 3.6.1.65), encoded by mazG [Z4096] or yfaO [Z3509] or Z2791.
- DCMP + H2O → Deoxycytidine + Phosphate in the cytosol. 5'-nucleotidase (dCMP) (EC 3.1.3.5, 3.1.3.89), encoded by surE [Z4052] or Z3552.
- Deoxycytidine + H2O + H+ → Deoxyuridine + Ammonium in the cytosol. Deoxycytidine deaminase (EC 3.5.4.5), encoded by cdd [Z3398].
- CDP + Glutaredoxin (reduced) → DCDP + Glutaredoxin (oxidized) + H2O in the cytosol. Ribonucleoside-diphosphate reductase (CDP) (glutaredoxin), encoded by (grxA [Z1076] and (nrdE [Z3977] and nrdF [Z3978])) or (grxC [Z5037] and (nrdE [Z3977] and nrdF [Z3978])) or (ydhD [Z2676] and (nrdE [Z3977] and nrdF [Z3978])) or (grxB [Z1701] and (nrdE [Z3977] and nrdF [Z3978])).
- CTP + H2O → CMP + H+ + Diphosphate in the cytosol. Nucleoside triphosphate pyrophosphorylase (ctp) (EC 3.6.1.8, 3.6.1.9, 3.6.1.65), encoded by Z2791 or mazG [Z4096].
- CTP + 2 Flavodoxin reduced + 2 H+ → DCTP + 2 Flavodoxin semi oxidized + H2O in the cytosol. Ribonucleoside-triphosphate reductase (CTP) (flavodoxin), encoded by (fldA [Z0832] and fpr [Z5469] and nrdD [Z5848] and nrdG [Z5847]) or (fldB [Z4233] and fpr [Z5469] and nrdD [Z5848] and nrdG [Z5847]) or (fldA [Z0832] and nrdD [Z5848]) or (fldB [Z4233] and nrdD [Z5848]).
- P1,P5-Bis(5'-adenosyl) pentaphosphate + H2O → ADP + ATP + 2 H+ in the cytosol. Ap5A hydrolase (EC 3.6.1.61), encoded by apaH [Z0058].
- P1,P4-Bis(5'-guanosyl) tetraphosphate + H2O → 2 GDP + 2 H+ in the cytosol. Gp4G hydrolase, encoded by apaH [Z0058].
- GTP + H2O + H+ → Ammonium + XTP in the cytosol. GTP amine hydrolysis (spontaneous), spontaneous (no gene).
- H2O + XTP → H+ + Phosphate + XDP in the cytosol. Nucleoside-triphosphatase (XTP) (EC 3.6.1), encoded by yjjX [Z5996].
- H2O + XTP → H+ + Diphosphate + Xanthosine 5'-phosphate in the cytosol. Nucleoside triphosphate pyrophosphorylase (xtp) (EC 3.6.1.66, 3.6.1.-), encoded by yggV [Z4299].
- GTP → 3',5'-Cyclic GMP + Diphosphate in the cytosol. Guanylate cyclase (EC 4.6.1.2, 4.6.1.1), no gene assigned.
- 3',5'-Cyclic GMP + H2O → GMP + H+ in the cytosol. 3',5'-cyclic-nucleotide phosphodiesterase (EC 3.1.4.35, 3.1.4.17), encoded by Z2221m.
- H2O + Xanthosine 5'-phosphate → Phosphate + Xanthosine in the periplasm. 5'-nucleotidase (XMP) (EC 3.1.3.5), encoded by ushA [Z0599] or aphA [Z5654].
- H2O + IMP → Inosine + Phosphate in the periplasm. 5'-nucleotidase (IMP) (EC 3.1.3.5, 3.1.3.99), encoded by ushA [Z0599] or aphA [Z5654].
- DIMP C10H12N4O7P + H2O → Deoxyinosine + Phosphate in the periplasm. 5'-nucleotidase (dIMP) (periplasm), encoded by ushA [Z0599] or aphA [Z5654].
- DUMP + H2O → Deoxyuridine + Phosphate in the periplasm. 5'-nucleotidase (dUMP) (EC 3.1.3.5, 3.1.3.89), encoded by ushA [Z0599] or aphA [Z5654].
- H2O + UMP → Phosphate + Uridine in the periplasm. 5'-nucleotidase (UMP) (EC 3.1.3.5), encoded by ushA [Z0599] or aphA [Z5654].
- DCMP + H2O → Deoxycytidine + Phosphate in the periplasm. 5'-nucleotidase (dCMP) (EC 3.1.3.5, 3.1.3.89), encoded by ushA [Z0599] or aphA [Z5654].
- CMP + H2O → Cytidine + Phosphate in the cytosol. 5'-nucleotidase (CMP) (EC 3.1.3.5, 3.1.3.91), encoded by surE [Z4052].
- Cytidine + H2O + H+ → Ammonium + Uridine in the cytosol. Cytidine deaminase (EC 3.5.4.5), encoded by cdd [Z3398].
- Cytidine + GTP → CMP + GDP + H+ in the cytosol. Cytidine kinase (GTP) (EC 2.7.1.48, 2.7.1.213), encoded by udk [Z3234].
- CMP + H2O → Cytidine + Phosphate in the periplasm. 5'-nucleotidase (CMP) (EC 3.1.3.5, 3.1.3.91), encoded by ushA [Z0599] or aphA [Z5654].
- DTMP + H2O → Phosphate + Thymidine in the periplasm. 5'-nucleotidase (dTMP) (EC 3.1.3.35, 3.1.3.89, 3.1.3.5), encoded by ushA [Z0599] or aphA [Z5654].
- DAMP + H2O → Deoxyadenosine + Phosphate in the periplasm. 5'-nucleotidase (dAMP) (EC 3.1.3.5, 3.1.3.89), encoded by ushA [Z0599] or aphA [Z5654].
- AMP + H2O → Adenosine + Phosphate in the cytosol. 5'-nucleotidase (AMP) (EC 3.1.3.5), encoded by surE [Z4052].
- Adenosine + ATP → ADP + AMP + H+ in the cytosol. Adenosine kinase (EC 2.7.1.74, 2.7.1.20), encoded by adk [Z0591].
- Adenosine + H2O + H+ → Inosine + Ammonium in the cytosol. Adenosine deaminase (EC 3.5.4.4), encoded by add [Z2628].
- AMP + H2O → Adenosine + Phosphate in the periplasm. 5'-nucleotidase (AMP) (EC 3.1.3.5), encoded by ushA [Z0599] or aphA [Z5654].
- DGMP + H2O → Deoxyguanosine + Phosphate in the periplasm. 5'-nucleotidase (dGMP) (EC 3.1.3.5, 3.1.3.89), encoded by ushA [Z0599] or aphA [Z5654].
- GMP + H2O → Guanosine + Phosphate in the periplasm. 5'-nucleotidase (GMP) (EC 3.1.3.5), encoded by ushA [Z0599] or aphA [Z5654].
- GTP + H2O → GDP + H+ + Phosphate in the cytosol. Nucleoside-triphosphatase (GTP) (EC 3.6.1.5, 3.6.5.5, 3.6.1.15, 3.6.5.3, 3.6.5.1, 3.6.5.2, 3.6.5.6, 3.6.5.4), encoded by yjeQ [Z5767].
- GTP + H2O → GDP + H+ + Phosphate in the periplasm. Nucleoside-triphosphatase (GTP) (periplasm) (EC 3.6.1.5, 3.6.5.5, 3.6.1.15, 3.6.5.3, 3.6.5.1, 3.6.5.2, 3.6.5.6, 3.6.5.4), encoded by appA [Z1397].
- GTP + H2O → GMP + H+ + Diphosphate in the cytosol. Nucleoside triphosphate pyrophosphorylase (gtp) (EC 3.6.1.8, 3.6.1.-, 3.6.1.9), encoded by mutT [Z0109] or mazG [Z4096].
- ATP + H2O → AMP + H+ + Diphosphate in the cytosol. Nucleoside triphosphate pyrophosphorylase (atp) (EC 3.6.1.8, 3.6.1.9), encoded by mazG [Z4096].
- GTP + H2O → Guanosine + Inorganic triphosphate in the cytosol. Nucleoside triphosphate tripolyhydrolase, encoded by dgt [Z0171].
- ATP + GDP ⇌ ADP + GTP in the cytosol. Nucleoside-diphosphate kinase (ATP:GDP) (EC 2.7.4.6), encoded by adk [Z0591] or ndk [Z3781].
- ATP + UDP ⇌ ADP + UTP in the cytosol. Nucleoside-diphosphate kinase (ATP:UDP) (EC 2.7.4.6), encoded by adk [Z0591] or ndk [Z3781].
- H2O + UTP → H+ + Diphosphate + UMP in the cytosol. Nucleoside triphosphate pyrophosphorylase (utp) (EC 3.6.1.8, 3.6.1.9), encoded by mazG [Z4096].
- 2 Flavodoxin reduced + 2 H+ + UTP → DUTP + 2 Flavodoxin semi oxidized + H2O in the cytosol. Ribonucleoside-triphosphate reductase (UTP) (flavodoxin), encoded by (fldA [Z0832] and fpr [Z5469] and nrdD [Z5848] and nrdG [Z5847]) or (fldB [Z4233] and fpr [Z5469] and nrdD [Z5848] and nrdG [Z5847]) or (fldA [Z0832] and nrdD [Z5848]) or (fldB [Z4233] and nrdD [Z5848]).
- GDP + Reduced thioredoxin → DGDP + H2O + Oxidized thioredoxin in the cytosol. Ribonucleoside-diphosphate reductase (GDP) (EC 1.17.4.1), encoded by ((nrdA [Z3489] and nrdB [Z3491]) and trxA [Z5291]) or ((nrdA [Z3489] and nrdB [Z3491]) and trxC [Z3867]).
- ATP + DGMP ⇌ ADP + DGDP in the cytosol. Deoxyguanylate kinase (dGMP:ATP) (EC 2.7.4.13, 2.7.4.12, 2.7.4.8), encoded by gmk [Z5074].
- ATP + DGDP ⇌ ADP + DGTP in the cytosol. Nucleoside-diphosphate kinase (ATP:dGDP) (EC 2.7.4.6), encoded by adk [Z0591] or ndk [Z3781].
- DGTP + H2O → DGMP + H+ + Diphosphate in the cytosol. Nucleoside triphosphate pyrophosphorylase (dgtp) (EC 3.6.1.-, 3.6.1.19, 3.6.1.9), encoded by mutT [Z0109] or mazG [Z4096].
- DGMP + H2O → Deoxyguanosine + Phosphate in the cytosol. 5'-nucleotidase (dGMP) (EC 3.1.3.5, 3.1.3.89), encoded by Z3552 or surE [Z4052].
- DGTP + H2O → Deoxyguanosine + Inorganic triphosphate in the cytosol. Nucleoside triphosphate tripolyhydrolase (EC 3.1.5.1), encoded by dgt [Z0171].
- GDP + Glutaredoxin (reduced) → DGDP + Glutaredoxin (oxidized) + H2O in the cytosol. Ribonucleoside-diphosphate reductase (GDP) (glutaredoxin), encoded by (grxA [Z1076] and (nrdE [Z3977] and nrdF [Z3978])) or (grxC [Z5037] and (nrdE [Z3977] and nrdF [Z3978])) or (grxB [Z1701] and (nrdE [Z3977] and nrdF [Z3978])) or (ydhD [Z2676] and (nrdE [Z3977] and nrdF [Z3978])).
- Reduced thioredoxin + UDP → DUDP + H2O + Oxidized thioredoxin in the cytosol. Ribonucleoside-diphosphate reductase (UDP) (EC 1.17.4.1), encoded by ((nrdA [Z3489] and nrdB [Z3491]) and trxA [Z5291]) or ((nrdA [Z3489] and nrdB [Z3491]) and trxC [Z3867]).
- Glutaredoxin (reduced) + UDP → DUDP + Glutaredoxin (oxidized) + H2O in the cytosol. Ribonucleoside-diphosphate reductase (UDP) (glutaredoxin), encoded by (grxA [Z1076] and (nrdE [Z3977] and nrdF [Z3978])) or (grxB [Z1701] and (nrdE [Z3977] and nrdF [Z3978])) or (grxC [Z5037] and (nrdE [Z3977] and nrdF [Z3978])) or (ydhD [Z2676] and (nrdE [Z3977] and nrdF [Z3978])).
- ATP + 2 Flavodoxin reduced + 2 H+ → DATP + 2 Flavodoxin semi oxidized + H2O in the cytosol. Ribonucleoside-triphosphate reductase (ATP) (flavodoxin), encoded by (fldA [Z0832] and fpr [Z5469] and nrdD [Z5848] and nrdG [Z5847]) or (fldB [Z4233] and fpr [Z5469] and nrdD [Z5848] and nrdG [Z5847]) or (fldA [Z0832] and nrdD [Z5848]) or (fldB [Z4233] and nrdD [Z5848]).
- DATP + H2O + H+ → DITP(4-) + Ammonium in the cytosol. DATP amine hydrolysis (spontaneous), spontaneous (no gene).
- DITP(4-) + H2O → DIDP; 2'-deoxyinosine-5'-diphosphate(3-) + H+ + Phosphate in the cytosol. Nucleoside-triphosphatase (dITP), encoded by yjjX [Z5996].
- DITP(4-) + H2O → DIMP C10H12N4O7P + H+ + Diphosphate in the cytosol. Nucleoside triphosphate pyrophosphorylase (ditp) (EC 3.6.1.66, 3.6.1.-), encoded by yggV [Z4299].
- DIMP C10H12N4O7P + H2O → Deoxyinosine + Phosphate in the cytosol. 5'-nucleotidase (dIMP), encoded by Z3552 or surE [Z4052].
- DATP + H2O → DAMP + H+ + Diphosphate in the cytosol. Nucleoside triphosphate pyrophosphorylase (datp) (EC 3.6.1.19, 3.6.1.9), encoded by mazG [Z4096] or Z2917.
- ATP + DAMP ⇌ ADP + DADP in the cytosol. Deoxyadenylate kinase (EC 2.7.4.11, 2.7.4.13, 2.7.4.3), encoded by adk [Z0591].
- ATP + DADP ⇌ ADP + DATP in the cytosol. Nucleoside-diphosphate kinase (ATP:dADP) (EC 2.7.4.6), encoded by adk [Z0591] or ndk [Z3781].
- DAMP + H2O → Deoxyadenosine + Phosphate in the cytosol. 5'-nucleotidase (dAMP) (EC 3.1.3.5, 3.1.3.89), encoded by Z3552 or surE [Z4052].
- Deoxyadenosine + H2O + H+ → Deoxyinosine + Ammonium in the cytosol. Deoxyadenosine deaminase (EC 3.5.4.4), encoded by add [Z2628].
- 2 Flavodoxin reduced + GTP + 2 H+ → DGTP + 2 Flavodoxin semi oxidized + H2O in the cytosol. Ribonucleoside-triphosphate reductase (GTP) (flavodoxin), encoded by (fldA [Z0832] and fpr [Z5469] and nrdD [Z5848] and nrdG [Z5847]) or (fldB [Z4233] and fpr [Z5469] and nrdD [Z5848] and nrdG [Z5847]) or (fldA [Z0832] and nrdD [Z5848]) or (fldB [Z4233] and nrdD [Z5848]).
- ATP + H+ + Nicotinate D-ribonucleotide ⇌ Deamino-NAD+ + Diphosphate in the cytosol. Nicotinate-nucleotide adenylyltransferase (EC 2.7.7.18, 2.7.7.1), encoded by ybeN [Z0786].
- ADP + Reduced thioredoxin → DADP + H2O + Oxidized thioredoxin in the cytosol. Ribonucleoside-diphosphate reductase (ADP) (EC 1.17.4.1), encoded by ((nrdA [Z3489] and nrdB [Z3491]) and trxC [Z3867]) or ((nrdA [Z3489] and nrdB [Z3491]) and trxA [Z5291]).
- ADP + Glutaredoxin (reduced) → DADP + Glutaredoxin (oxidized) + H2O in the cytosol. Ribonucleoside-diphosphate reductase (ADP) (glutaredoxin), encoded by (grxB [Z1701] and (nrdE [Z3977] and nrdF [Z3978])) or (grxC [Z5037] and (nrdE [Z3977] and nrdF [Z3978])) or (ydhD [Z2676] and (nrdE [Z3977] and nrdF [Z3978])) or (grxA [Z1076] and (nrdE [Z3977] and nrdF [Z3978])).

Subsystem: Nucleotide Salvage Pathway